MNXR134172: amine N-methyltransferase

Reaction: S-adenosyl-L-homocysteine + H(+) + N-methylpyrazole = pyrazole + (S)-S-adenosyl-L-methionine
Mass and charge balanced.
EC numbers: 2.1.1.49 (amine N-methyltransferase)

The same reaction in each source database:
- SABIO-RK 9987: S-Adenosyl-L-methionine + Pyrazole = S-Adenosyl-L-homocysteine + 1-Methylpyrazole
